EC 2.1.1.154: isoliquiritigenin 2'-O-methyltransferase

Reaction catalysed:
- isoliquiritigenin + S-adenosyl-L-methionine = 2'-O-methylisoliquiritigenin + S-adenosyl-L-homocysteine + H(+)
Other names: chalcone OMT; CHMT
Comments:
- Not identical to EC 2.1.1.65.
- While EC 2.1.1.154 can use licodione as a substrate, EC 2.1.1.65 cannot use isoliquiritigenin as a substrate.
Class: Transferases (EC 2.-.-.-) > Transferring one-carbon groups (EC 2.1.-.-) > Methyltransferases (EC 2.1.1.-)
Rhea reactions: isoliquiritigenin + S-adenosyl-L-methionine = 2'-O-methylisoliquiritigenin + S-adenosyl-L-homocysteine + H(+) (RHEA:21608)
Pathways recorded on its proteins:
- Secondary metabolite biosynthesis (1)

Swiss-Prot proteins (2 in 2 organisms):
- Humulus lupulus (European hop): OMT2 (B0ZB56)
- Medicago sativa (Alfalfa): P93324
